Centaurin gamma-like
Organism: Homo sapiens
Source: UniProt family, family

Members (9):
1. AGAP1, AGAP11, AGAP2, AGAP3, AGAP4, AGAP5, AGAP6, AGAP7P, AGAP9